MNXR115473: pestivirus NS3 polyprotein peptidase

Reaction: an NS3-NS4A-NS4B-NS5A-NS5B-polyprotein (MNXM19443) + H2O (WATER) = an NS3 polyprotein peptidase (MNXM19444) + an NS4A protein (MNXM19445) + an NS4B protein (MNXM19446) + an NS5A protein (MNXM19447) + an NS5B protein (MNXM19448)
Not balanced or not checked.
Compounds:
- an NS3-NS4A-NS4B-NS5A-NS5B-polyprotein (MNXM19443; metacycM:MONOMER-12970)
- H2O (WATER; mnx:WATER), H2O, charge 0, SMILES [H]O[H]
- an NS3 polyprotein peptidase (MNXM19444; metacycM:MONOMER-12971)
- an NS4A protein (MNXM19445; metacycM:MONOMER-12972)
- an NS4B protein (MNXM19446; metacycM:MONOMER-12973)
- an NS5A protein (MNXM19447; metacycM:MONOMER-12974)
- an NS5B protein (MNXM19448; metacycM:MONOMER-12975)
EC numbers: 3.4.21.113 (pestivirus NS3 polyprotein peptidase)

The same reaction in each source database:
- MetaCyc 3.4.21.113-RXN: H2O + an NS3-NS4A-NS4B-NS5A-NS5B-polyprotein => an NS5B protein + an NS5A protein + an NS4B protein + an NS4A protein + an NS3 polyprotein peptidase
- ModelSEED rxn48143: H2O + MONOMER-12970 = MONOMER-12971 + MONOMER-12972 + MONOMER-12973 + MONOMER-12974 + MONOMER-12975
